Irr regulon
Roseobacter sp. MED193, RegPrecise 3

Biological process: Iron homeostasis
Effector: Heme
Regulator family: FUR
Regulator locus tag: MED193_17849
Regulog: Irr - Rhodobacterales
Regulator type: Transcription factor
Regulation mode: repressor
Size: 12 genes in 2 operons
Method: comparative genomics reconstruction; positions are relative to the first gene's start codon

Regulated operons:
Operon iscR-sufS-sufB-MED193_04306-PF01906-PF04230-sufC-sufD-PF04893-PF04893-sufS2
  Site: ATCTTAGAACAATTCTAATTG at -124 (score 5.3)
  iscR (MED193_04321): Iron-sulfur cluster regulator IscR
  sufS (MED193_04316): Cysteine desulfurase (EC 2.8.1.7)
  sufB (MED193_04311): Iron-sulfur assembly protein SufB
  MED193_04306: hypothetical protein
  PF01906 (MED193_04301): hypothetical protein
  PF04230 (MED193_04296): ExoV domain protein
  sufC (MED193_04291): Iron-sulfur cluster assembly ATPase protein SufC
  sufD (MED193_04286): Iron-sulfur cluster assembly protein SufD
  PF04893 (MED193_04281): hypothetical protein
  PF04893 (MED193_04276): hypothetical protein
  sufS2 (MED193_04271): Cysteine desulfurase (EC 2.8.1.7), SufS subfamily
Operon fssA
  Site: AATTTAGAATAATTCTAAACC at -75 (score 6.4)
  fssA (MED193_10358): putative nifU-like iron-sulphur cluster scaffold protein
